Automatic matches of the figure's words to Homo sapiens gene names (unchecked): TRADD, FADD, BID, BAX, APAF1

Caption: Signaling pathway of cell apoptosis under cordycepin stress.
Paper: Apoptosis and inhibition of proliferation of cancer cells induced by cordycepin. XUEWEN TIAN, et al. Oncol Lett. 2015 Aug;10(2):595-599. PMC4509066, Figure 2
Pathway figure: Signaling pathway of cell apoptosis under cordycepin stress
